Candidate Homo sapiens genes, from OCR of the figure and alias matching: APC, VWF, PLG, TF, TAF1A

Caption: The hemostatic pathways include the intrinsic and the extrinsic coagulation pathways. In the healthy state, endothelial cells maintain an antithrombotic property that ensures normal blood flow. Following vascular injury and the disruption of vascular endothelial integrity, FXII is activated by proteolytic cleavage resulting in the formation of FXIIa. FXIIa activates FXI into FXIa, which then activates FIX into FIXa in the presence of calcium. FIXa activates FX into FXa which binds thrombin-activated FVa forming the FXa/FVa complex that activates prothrombin into thrombin. Then, thrombin cleaves fibrinogen into fibrin forming the fibrin mesh and causing the cessation of blood loss. Thrombin also cleaves PAR1/4 and activates FV into FVa and FXI into FXIa, thus reinforcing the coagulation cascade. Thrombin also inhibits the binding of the endothelial-derived FVIII to exposed vWF and thus, accelerates the formation of the FVIII/vWF complex and the subsequent activation of FVIII into FVIIIa, which activates FIX into FIXa. Additionally, thrombin activity can be inhibited by ATIII. Parallel to the intrinsic pathway, the extrinsic pathway is activated in response to vascular trauma, which results in the secretion of TF. TF activates FVII into FVIIa and subsequently forms the TF-FVIIa complex, which activates FIX into FIXa. Activated platelets play a major role in the potentiation of both pathways by providing negatively charged surfaces following phospholipid bilayer rearrangement, which supports coagulation. Following primary and secondary hemostasis, fibrinolysis takes place. Fibrin degradation leads to the formation of FDP, which activates plasminogen into plasmin. TAFI, which is activated by low TM and the TM/thrombin complex into TAFIa, inhibits plasmin activity. TAFIa is inhibited by both high TM and protein C. Finally, protein C activates APC, which binds to protein S forming the APC/protein S complex, which inhibits the activity of FVa and FVIIIa. Abbreviations: APC, active protein C; ATIII, anti-thrombin III; EPCR, endothelial cell protein C receptor; F, factor; FDP, fibrin degradation products; GP, glycoprotein; PAR, protease-activated receptor; TAFI, thrombin-activatable fibrinolysis inhibitor; TF, tissue factor; TM, thrombomodulin; vWF, von Willebrand factor.
Paper: Pathophysiology of Coagulation and Emerging Roles for Extracellular Vesicles in Coagulation Cascades and Disorders. Houssam Al-Koussa, et al. J Clin Med. 2022 Aug;11(16):4932. PMC9410115, F1
Pathway figure: Pathophysiology of Coagulation and Emerging Roles for Extracellular Vesicles in Coagulation Cascades and Disorders
